Reaction: H2O + 4-o-Methoxyphenyl-beta-D-xylopyranoside <-> beta-D-Xylose + 4-o-Methoxyphenol (SABIO-RK)

Aspergillus awamori: xylan 1,4-beta-xylosidase (EC 3.2.1.37).
  - H2O + 4-o-Methoxyphenyl-beta-D-xylopyranoside => beta-D-Xylose + 4-o-Methoxyphenol; rate law Michaelis-Menten; pKa 10.2, Km(4-o-Methoxyphenyl-beta-D-xylopyranoside) 0.00026 ± 2e-05 M, kcat 14.2 ± 1.5 s^-1, kcat/Km(4-o-Methoxyphenyl-beta-D-xylopyranoside) 5.46e+04 ± 1e+04 M^-1 s^-1